RHEA:83279: 5,10-methylenetetrahydrofolate + uridine(34) in tRNA + taurine + GTP + A + H2O = 5-taurinomethyluridine(34) in tRNA + 7,8-dihydrofolate + GDP + AH2 + phosphate + H(+)

Left side:
- 5,10-methylenetetrahydrofolate [5,10-methylenetetrahydrofolate(2−)]: CHEBI:12071; formula C20H21N7O6, charge -2; SMILES Nc1nc2c(c(=O)[nH]1)N1CN(c3ccc(C(=O)N[C@@H](CCC(=O)[O-])C(=O)[O-])cc3)CC1CN2
- uridine(34) in tRNA: GENERIC:11727; reactive part UMP residue (CHEBI:65315, position 34)
- taurine [taurine zwitterion]: CHEBI:507393; formula C2H7NO3S, charge 0; SMILES [NH3+]CCS(=O)(=O)[O-]
- GTP [GTP(4−)]: CHEBI:37565; formula C10H12N5O14P3, charge -4; SMILES Nc1nc2c(ncn2[C@@H]2O[C@H](COP(=O)([O-])OP(=O)([O-])OP(=O)([O-])[O-])[C@@H](O)[C@H]2O)c(=O)[nH]1
- A [hydrogen acceptor]: CHEBI:13193; formula R, charge 0; SMILES *
- H2O [water]: CHEBI:15377; formula H2O, charge 0; SMILES O
Right side:
- 5-taurinomethyluridine(34) in tRNA: GENERIC:11732; reactive part 5-taurinomethyluridine 5'-phosphate residue (CHEBI:87172, position 34)
- 7,8-dihydrofolate [dihydrofolate(2−)]: CHEBI:57451; formula C19H19N7O6, charge -2; SMILES Nc1nc2c(c(=O)[nH]1)N=C(CNc1ccc(C(=O)N[C@@H](CCC(=O)[O-])C(=O)[O-])cc1)CN2
- GDP [GDP(3−)]: CHEBI:58189; formula C10H12N5O11P2, charge -3; SMILES Nc1nc2c(ncn2[C@@H]2O[C@H](COP(=O)([O-])OP(=O)([O-])[O-])[C@@H](O)[C@H]2O)c(=O)[nH]1
- AH2 [hydrogen donor]: CHEBI:17499; formula H2R, charge 0; SMILES [H]*[H]
- phosphate [hydrogenphosphate]: CHEBI:43474; formula HO4P, charge -2; SMILES O=P([O-])([O-])O
- H(+) [hydron]: CHEBI:15378; formula H, charge 1; SMILES [H+]
Reaction SMILES (left to right): *O[C@H]1[C@@H](O)[C@H](N2C=CC(=O)NC2=O)O[C@@H]1COP(*)(=O)[O-].NC1=NC2=C(C(=O)N1)N1CN(C3=CC=C(C(=O)N[C@@H](CCC(=O)[O-])C(=O)[O-])C=C3)CC1CN2.[NH3+]CCS(=O)(=O)[O-].NC1=NC2=C(N=CN2[C@@H]2O[C@H](COP(=O)([O-])OP(=O)([O-])OP(=O)([O-])[O-])[C@@H](O)[C@H]2O)C(=O)N1.*.[H]O[H]>>*O[C@H]1[C@@H](O)[C@H](N2C=C(C[NH2+]CCS(=O)(=O)[O-])C(=O)NC2=O)O[C@@H]1COP(*)(=O)[O-].NC1=NC2=C(N=C(CNC3=CC=C(C(=O)N[C@@H](CCC(=O)[O-])C(=O)[O-])C=C3)CN2)C(=O)N1.NC1=NC2=C(N=CN2[C@@H]2O[C@H](COP(=O)([O-])OP(=O)([O-])[O-])[C@@H](O)[C@H]2O)C(=O)N1.[H]*[H].O=P([O-])([O-])O.[H+]
Status: approved, chemically balanced.
Gene Ontology function: GO:0160236 tRNA 5-taurinomethyluridine synthase activity
Cross-references: MetaCyc RXN-16822

Enzymes curated in Swiss-Prot (4 proteins, 4 organisms):
- Homo sapiens (Human): MTO1, 5-taurinomethyluridine-[tRNA] synthase subunit MTO1, mitochondrial (Q9Y2Z2; physiological direction left-to-right; experimental; PMID:29390138)
- Macaca fascicularis (Crab-eating macaque) (Cynomolgus monkey): MTO1, 5-taurinomethyluridine-[tRNA] synthase subunit MTO1, mitochondrial (Q4R4P6; physiological direction left-to-right; by similarity)
- Mus musculus (Mouse): Mto1, 5-taurinomethyluridine-[tRNA] synthase subunit MTO1, mitochondrial (Q923Z3; physiological direction left-to-right; by similarity)
- Pongo abelii (Sumatran orangutan) (Pongo pygmaeus abelii): MTO1, 5-taurinomethyluridine-[tRNA] synthase subunit MTO1, mitochondrial (Q5RB71; physiological direction left-to-right; by similarity)

Literature: PMID:29364879, PMID:33619562
